Targeting TREM2 signal pathway
TREM2 in MASH: integrating lipid metabolism and immune response. Shuyi Shi, et al. Front Immunol. 2025;16(NA). PMC12237660, F2

Targeting TREM2 signal pathway. TREM2, as a transmembrane receptor, requires the presence of DAP12 or DAP10 to exert its function after ligand binding. Its ligands include DNA, bacterial products (such as LPS), lipoproteins, and apolipoproteins (APOE, APOJ). Upon ligand binding, TREM2 recruits SYK protein, thereby activating a series of signaling pathways. Cleavage of TREM2 in the stalk region by ADAM10/17 creates sTREM2 and stops the TREM2 signaling cascade. TREM2, Triggering Receptor Expressed on Myeloid Cells 2; DAP12/10, DNAX-activation protein of 12kDa/10kDa; DNA, deoxyribonucleic acid; LPS, lipopolysaccharide; APOE, apolipoprotein E; APOJ, apolipoprotein J; ADAM10/17, A disintegrin and metalloproteinase10/17; sTREM2, soluble TREM2

Possible Homo sapiens genes, matched automatically to the figure's text: TREM2, ADAM10, ADAM17, SYK
